HTR4: innate immunity interactions
Curated in InnateDB. Organism: Homo sapiens.

HTR4 physically associates with HTR4 (physical association). anti bait coimmunoprecipitation, PMID 15896782; bioluminescence resonance energy transfer, PMID 15896782; coimmunoprecipitation, epithelial cell, embryonic kidney cell line, PMID 15896782